A KEGG ortholog group

## Functional classification
- KEGG Orthology (KO) > Brite Hierarchies > Protein families: metabolism > Cytochrome P450
- Cytochrome P450 > Cytochrome P450, animal type > CYP521 family

Name of this ortholog: cytochrome P450 family 521 subfamily A1
KEGG ortholog K23813
Symbol: CYP521A1
EC: 1.14.-.-

## References
- Chen X et al. A terpene synthase-cytochrome P450 cluster in Dictyostelium discoideum produces a novel trisnorsesquiterpene. Elife 8:e44352 (2019) PMID:31063135
